Inborn Errors of Human JAKs and STATs
Inborn Errors of Human JAKs and STATs. Jean-Laurent Casanova, et al. Immunity. ;36(4):515-528. PMC3334867, Figure 5

The signaling and inhibitions of STAT3 are shown, with areas of special emphasis for the dominant negative mutants shown. Crosshatched STAT3 depicts the AD-mutant form of the molecule, with each heterodimer in which it participates being inhibited from function. The thunderbolts are to indicate where a normal function is being inhibited. STAT3 is both involved in IL-10 signal transduction and in IL-10 expression, both of which are affected in Job’s syndrome.

Automatic matches of the figure's words to Homo sapiens gene names (unchecked): LIF, OSM, CNTF, CLC, STAT3, SOCS1, STAT1, SOCS3, IFNG
